A KEGG ortholog group

Name of this ortholog: Marseillevirus putative glycosyltransferase
KEGG ortholog K26691
